EC 2.7.11.11: cAMP-dependent protein kinase (BRENDA) (part 5 of 9)
Function in Rattus norvegicus: malfunction (inhibition of PKA reduces accuracy in the 5-choice serial reaction time task and causes substantial increases in locomotor activity without affecting motivation or the capacity to emit operant responses at high rates, PKA inhibition within the medial prefrontal cortex of rats produces inattention and hyperactivity) [Paine 2009]; physiological function (PKA activates phosphodiesterase-4 and increases the sensitivity of phosphodiesterase-4 to inhibition by rolipram) [Itoh 2010]; physiological function (PKA catalyzed phosphorylation of beta-catenin at Ser552 and Ser675 results in stabilization of the protein and activation of its transcriptional activity. beta-Catenin is required for the glucose-dependent increase in cyclin D1 expression in INS-1E beta-cells) [Cognard 2013]; physiological function (the cAMP-dependent protein kinase regulates post-translational processing and expression of complex I subunits in mammalian cells, it promotes the activity of complex I and lowers reactive oxygen species level in mammalian cell cultures, overview. cAMP-dependent phosphorylation of the NDUFS4 subunit of the complex promotes the import in mitochondria of this nuclear encoded protein) [Papa 2010]; malfunction (inhibition of PKA with KT5720 abolishes lactic-acid- or contraction-induced ATP release from muscle) [Tu 2012]; metabolism (the cAMP/PKA pathway is involved in the signal transduction pathway for cystic fibrosis transmembrane conductance regulator-regulated ATP release from muscle) [Tu 2012]; physiological function (cAMP and PKA are involved in the activation of cystic fibrosis transmembrane conductance regulator, CFTR, during muscle contractions or acidosis. CFTR is involved in the release of ATP from the contracting skeletal muscle in vivo, role of intracellular cAMP in stimulating the increase in extracellular ATP at low pH) [Tu 2012]; metabolism (the contraction and relaxation of the heart is controlled by stimulation of the b1-adrenoreceptor (AR) signaling cascade, which leads to activation of cAMP-dependent protein kinase (PKA) and subsequent cardiac protein phosphorylation) [Diering 2020]; metabolism prazosin-stimulated release of hepatic triacylglyceride lipase (HTGL) from hepatocytes is caused by activation of protein kinase A (PKA) associated with stimulation of Ca2+/calmodulin-dependent protein kinase II (CaMK-II) activity through a signal cascade from phospholipase C [Nakamura 2016]
Expression in Rattus norvegicus: up-regulated (osmotic stress stimulates an increase in enzyme activity) [Yip 2014]
Localisation in Rattus norvegicus: microtubule [Liu 2004]; cytosol [Jungmann 2005, de Pina 2008, Papa 2010]; mitochondrion (localization of cAMP-dependent protein kinase, composed of the components C-PKA, R-PKA, and AKAP121, associated with the A-kinase anchor protein in the inner mitochondrial compartment) [Sardanelli 2006]; mitoplast [Sardanelli 2006]; subcellular localization study, overview [Sardanelli 2006]; centrosome [Wojtal 2008]; cytoskeleton [Wojtal 2008]; endoplasmic reticulum [Wojtal 2008]; Golgi apparatus [Wojtal 2008]; plasma membrane [Wojtal 2008]; cytoplasm [Manni 2008]; mitochondrion [Papa 2010]; synapse [Papa 2010]
Source tissue in Rattus norvegicus: cell culture (myoblast L6 cell line) [Wiemann 1991]; lung [Barman 2003]; smooth muscle (pulmonary arterial) [Barman 2003]; B35 cell (neuroblastoma cell line) [Hollinger 2003]; brain [Liu 2004, Hall 2007, Wojtal 2008, Papa 2010]; hippocampus [Liu 2004, Dai 2008]; C6 glioma cell (glioma cell line) [Jungmann 2005]; glioma cell [Jungmann 2005]; arteriole (cerebral, microvascular, isolated from cortical vessels) [West 2003]; Sertoli cell [Lecureuil 2005]; REF-52 cell (embryonic fibroblast cell line) [Howe 2005]; adipocyte [Zentella de Pina 2007, de Pina 2008]; epididymis [Zentella de Pina 2007, Pastor-Soler 2008]; fat pad [Zentella de Pina 2007]; heart [Hall 2007, Sardanelli 2006]; neuron [Hall 2007, Dai 2008]; cardiomyocyte [Sardanelli 2006, Manni 2008]; H9c2 cell [Sardanelli 2006]; AR42J cell (a pancreatic acinar cell line) [Regimbald-Dumas 2007]; pancreas [Regimbald-Dumas 2007]; pancreatic acinar cell [Regimbald-Dumas 2007]; epididymal clear cell [Pastor-Soler 2008]; ganglion (dorsal root ganglion) [Crawford 2008]; Schwann cell [Crawford 2008]; PCCL-3 cell [Hochbaum 2008]; epithelial cell [Mustafa 2008]; SMG-C6 cell [Mustafa 2008]; motoneuron [Tomimatsu 2008, Aglah 2008]; brain cortex cell line (medial prefrontal brain cortex) [Paine 2009]; corpus striatum [Itoh 2010]; INS-1E cell [Cognard 2013]; liver [Papa 2010]; neuronal cell [Papa 2010]; L-6 myoblast cell [Tu 2012]; myocyte [Tu 2012]; skeletal muscle (soleus muscle) [Tu 2012]; PC-12 cell [Yip 2014]; cardiac muscle fiber [Diering 2020]; hepatocyte [Nakamura 2016]
Variants in Rattus norvegicus: S338A (site-specific mutagenesis, mutation of a residue in the hydrophobic motif at the C-terminus of the catalytic subunit, catalytic activity is similar to the wild-type catalytic subunit, reduced protein stability compared to the wild-type enzyme) [Langer 2004]; T197A (site-specific mutagenesis, mutation of activation loop residue of the catalytic subunit, inactive mutant, conformational changes and reduced protein stability compared to the wild-type enzyme) [Langer 2004]; T197A/S338A (site-specific mutagenesis, highly unstable protein, tends to aggregation) [Langer 2004]; construction of a deletion mutant of regulatory subunit RIIbeta lacking the complete domain B [Zawadzki 2004]; R230K (site-directed mutagenesis, mutation of an A domain residue of regulatory subunit RIIbeta, the mutant possesses one high-affinity cAMP binding site and one low active binding site resulting in reduced overall cAMP binding) [Zawadzki 2004]; R359K (site-directed mutagenesis, mutation of a B domain residue of regulatory subunit RIIbeta, the mutant possesses one high-affinity cAMP binding site and one low active binding site resulting in reduced overall cAMP binding) [Zawadzki 2004]; deletion of the AKAP150 gene abrogates stimulation of alpha11.2 phosphorylation on Ser1928 in vivo, overview [Hall 2007]; C199A (the mutant of the catalytic alpha-subunit in the holoenzyme leads to insensitivity towards H2O2) [de Pina 2008]; R96D (the mutation mimics phosphorylated regulatory subunit RII) [Manni 2008]; RS96A (the mutation mimics unphosphorylated regulatory subunit RII) [Manni 2008]
Subunits in Rattus norvegicus: the substrate binds to the regulatory subunit which is released from the catalytic subunit for enzyme activity [Hollinger 2003]; catalytic subunit residue Ser338 stabilizes the enzyme [Langer 2004]; holoenzyme structure [Zawadzki 2004]; tetramer (2 regulatory subunits in a dimer bound to 2 catalytic subunits, the latter are released during activation by cAMP) [Zawadzki 2004, Jungmann 2005]; x * 57000, C-subunit, SDS-PAGE, x * 48000, RII-subunit, SDS-PAGE, x * 121000, AKAP121, SDS-PAGE [Sardanelli 2006]; PKA is composed of the components C-PKA, R-PKA, and AKAP121 [Sardanelli 2006]; tetramer (consists of two regulatory and two catalytic subunits, the regulatory subunits of PKA bind to free catalytic subunits (alpha, beta, gamma, or PRkX) and their primary function appears to keep the catalytic subunits in an inactive state, two molecules of cAMP bind to each regulatory subunit of PKA and causes the subsequent release and activation of the catalytic subunits) [Wojtal 2008]; heterotetramer (PKA is a heterotetrameric kinase comprising two regulatory and two catalytic subunits. Binding of two molecules of cAMP to each of the two regulatory subunits (PKA-R) induces the release of the active catalytic subunits (PKA-C)) [Diering 2020]
Molecular weight in Rattus norvegicus: 48000 Da (x * 57000, C-subunit, SDS-PAGE, x * 48000, RII-subunit, SDS-PAGE, x * 121000, AKAP121, SDS-PAGE) [Sardanelli 2006]; 57000 Da (x * 57000, C-subunit, SDS-PAGE, x * 48000, RII-subunit, SDS-PAGE, x * 121000, AKAP121, SDS-PAGE) [Sardanelli 2006]; 121000 Da (x * 57000, C-subunit, SDS-PAGE, x * 48000, RII-subunit, SDS-PAGE, x * 121000, AKAP121, SDS-PAGE) [Sardanelli 2006]
pH optimum in Rattus norvegicus: 7.5 (assay at) [Langer 2004]; 7.4 (assay at) [Liu 2004, Regimbald-Dumas 2007, Papa 2010]; 7 (assay at) [Sura 2004]
Temperature optimum in Rattus norvegicus: 30 °C (assay at) [Liu 2004, Regimbald-Dumas 2007, Papa 2010]; 4 °C (assay at) [Sura 2004]
Stability in Rattus norvegicus: oxidation of PKA subunits occurs in intact cardiac myocytes [Diering 2020]
Cloning in Rattus norvegicus: isolation of a full length cDNA clone encoding the C alpha type catalytic subunit of cAMP-dependent protein kinase [Wiemann 1991]; subcloning and expression of His-tagged wild-type and mutant PKA catalytic subunits in Escherichia coli strain BL21(DE3), introduction of a tobacco etch virus cleavage site to remove the tag, expression of deuterated catalytic subunit in Escherichia coli strain CT19 [Langer 2004]; expression of His-tagged catalytic subunit C, and His-tagged wild-type and mutant regulatory subunits RIIbeta [Zawadzki 2004]; expressed in HEK293 cells [Wojtal 2008]
Purification in Rattus norvegicus: recombinant His-tagged catalytic subunit C, and His-tagged wild-type and mutant regulatory subunits RIIbeta, by nickel affinity chromatography and dialysis [Zawadzki 2004]; regulatory subunit RII from C6 cells by affinity chromatography on an 8-(6-aminohexyl)-amino-cAMP-resin [Jungmann 2005]; gel filtration [de Pina 2008]
Renaturation in Rattus norvegicus: reversible unfolding and folding in 8.5 M urea of recombinant His-tagged wild-type and mutant regulatory subunits RIIbeta, overview [Zawadzki 2004]
Application in Rattus norvegicus: medicine (PKA is a target for the therapeutic treatment of Alzheimer's disease and other tauopathies) [Liu 2004]
Names used in Rattus norvegicus: cAMP-dependent protein kinase, alpha-catalytic subunit [Wiemann 1991]; PKA [Barman 2003, Hollinger 2003, Langer 2004, Liu 2004, Jungmann 2005, West 2003, Lecureuil 2005, Howe 2005, Zentella de Pina 2007, Hall 2007, Sardanelli 2006, Regimbald-Dumas 2007, Pastor-Soler 2008, Wojtal 2008, de Pina 2008, Manni 2008, Hochbaum 2008, Mustafa 2008, Tomimatsu 2008, Aglah 2008, Dai 2008, Paine 2009, Itoh 2010, Papa 2010, Yip 2014]; protein kinase A [Hollinger 2003, Jungmann 2005, Sura 2004, Lecureuil 2005, Pastor-Soler 2008, Wojtal 2008, Crawford 2008, de Pina 2008, Manni 2008, Mustafa 2008, Tomimatsu 2008, Aglah 2008, Dai 2008, Yip 2014]; cAMP-dependent protein kinase A [Liu 2004, Zentella de Pina 2007, Itoh 2010]; see also EC 2.7.11.1 and EC 2.7.11.26 [Liu 2004]; cAPK [Zawadzki 2004]; cAMP-PKA [Crawford 2008]; type IIbeta cyclic AMP-dependent protein kinase [de Pina 2008]; cAMP dependent protein kinase [Paine 2009]; cAMP/protein kinase A [Cognard 2013]; PKA-C [Diering 2020]; cAMP-dependent PKA [Nakamura 2016]

Protein in Bos taurus: PRKACA (P00517) [Bramson 1982, Engh 1996, Prade 1997, Shoji 1983, Shoji 1981]; PRKACB (P05131) [Wiemann 1992, Showers 1986]; female [Bain 2003]; studied in [Vigil 2004, Wu 2004, Horner 2005, Tian 2004, Vigil 2006, Zentella de Pina 2007, Abu-Abed 2007, Komalavilas 2008, De Rasmo 2008, de Pina 2008, Grueb 2008, Shell 2012, Shell 2013, Byeon 2010]; bovine catalytic subunit C and human regulatory subunits RI and RII [Viste 2005]
Reaction and mechanism in Bos taurus: ATP + a [protein]-(L-serine/L-threonine) = ADP + a [protein]-(L-serine/L-threonine) phosphate (activation mechanism) [Vigil 2004, Vigil 2006]
Natural substrates and products in Bos taurus: ATP + G protein-coupled receptor GRK1 -> ADP + phosphorylated G protein-coupled receptor GRK1 [Horner 2005]; ATP + G protein-coupled receptor GRK7 -> ADP + phosphorylated G protein-coupled receptor GRK7 [Horner 2005]; regulation of GRK1 and GRK7 by cAMP level during light and dark phases [Horner 2005]
Substrates and products in Bos taurus: ATP + Kemptide -> ADP + Kemptide phosphate (catalytic subunit C) [Vigil 2004]; substrates have differential effects on type I and type II PKA holoenzyme dissociation, the isolated catalytic subunit is catalytically active [Vigil 2004]; ATP + Kemptide -> ADP + phosphorylated Kemptide (activity of catalytic PKA subunit) [Viste 2005]; ATP + tyrosine hydroxylase -> ADP + phosphorylated tyrosine hydroxylase (activity of catalytic PKA subunit) [Viste 2005]; ATP + G protein-coupled receptor GRK1 -> ADP + phosphorylated G protein-coupled receptor GRK1 (recombinant FLAG-tagged GRK1, phosphorylation at Ser21) [Horner 2005]; ATP + G protein-coupled receptor GRK7 -> ADP + phosphorylated G protein-coupled receptor GRK7 (recombinant FLAG-tagged GRK7, phosphorylation at Ser23 and Ser36) [Horner 2005]; ATP + BKCa channel ZERO -> ADP + phosphorylated BKCa channel ZERO (recombinant murine HA-tagged tetrameric protein expressed in HEK-293 cells, phosphorylation at Ser899 activates the channel) [Tian 2004]; ATP + Kemptide -> ADP + Kemptide phosphate [Tian 2004, de Pina 2008, Grueb 2008]; ATP + Kemptide -> ADP + Kemptide phosphate (LRRASLG peptide substrate, activity of the catalytic subunit C) [Vigil 2006]; cAMP binds to the helical subunit C binding regions relayed by the highly dynamic switch of the C-helix of subunit RIalpha, which is linked to cAMP by a salt bridge essential for activation [Vigil 2006]; the regulatory subunit of PKA inhibits its kinase activity by shielding the catalytic subunit from physiological substrates, Asp170 not only plays a pivotal role in controlling the local conformation of the phosphate binding cassette, where cAMP docks, but also significantly affects the long-range cAMP-dependent interaction network that extends from the phosphate binding cassette to the three major sites of C-recognition [Abu-Abed 2007]; ATP + small heat shock-related protein HSP20 -> ADP + phosphorylated small heat shock-related protein HSP20 [Komalavilas 2008]; ATP + NDUFS-4 protein -> ADP + phosphorylated NDUFS-4 protein [De Rasmo 2008]; complex I subunit ESSS is not phosphorylated by PKA [De Rasmo 2008]; ATP + NF-kappaB p65 -> ADP + phoshorylated NF-kappaB p65 (phosphorylation by the catalytic subunit of PKA) [Shell 2012]; ATP + N-(8-([4-[3-(ethoxycarbonyl)-6,8,8-trimethyl-2-oxo-7,8-dihydro-2H-pyrano[3,2-g]quinolin-9(6H)-yl]butanoyl]amino)octanoyl)-GRTGRRFSYP-amide -> ADP + N-(8-([4-[3-(ethoxycarbonyl)-6,8,8-trimethyl-2-oxo-7,8-dihydro-2H-pyrano[3,2-g]quinolin-9(6H)-yl]butanoyl]amino)octanoyl)-GRTGRRFpSYP-amide [Shell 2013]
Substrates and products in Bos taurus: ATP + N-(8-([[7-(diethylamino)-2-oxo-2H-chromen-3-yl]carbonyl]amino)octanoyl)-GRTGRRFSYP-amide -> ADP + N-(8-([[7-(diethylamino)-2-oxo-2H-chromen-3-yl]carbonyl]amino)octanoyl)-GRTGRRFpSYP-amide [Shell 2013]; ATP + N-(8-[[(11-oxo-2,3,6,7-tetrahydro-1H,5H,11H-pyrano[2,3-f]pyrido[3,2,1-ij]quinolin-10-yl)carbonyl]amino]octanoyl)-GRTGRRFSYP-amide -> ADP + N-(8-[[(11-oxo-2,3,6,7-tetrahydro-1H,5H,11H-pyrano[2,3-f]pyrido[3,2,1-ij]quinolin-10-yl)carbonyl]amino]octanoyl)-GRTGRRFpSYP-amide [Shell 2013]; development of kinase activity sensor fluorogenic substrates, upon phosphorylation the peptide interacts with a phosphoserine-binding protein 14-3-3 domain, displacing the quencher, and resulting in a burst of fluorescence, overview [Shell 2013]; ATP + Leu-Arg-Arg-Ala-Ser-Leu-Gly -> ADP + Leu-Arg-Arg-Ala-phospho-Ser-Leu-Gly (commercial artificial heptapeptide substrate kemptide) [Byeon 2010]
Cofactors in Bos taurus: cAMP (dependent on) [Bramson 1982, Engh 1996, Prade 1997, Wiemann 1992, Showers 1986]; ATP [Bain 2003, Vigil 2004, Viste 2005, Horner 2005, Tian 2004, Vigil 2006, Abu-Abed 2007, Komalavilas 2008, De Rasmo 2008, de Pina 2008, Grueb 2008, Shell 2012, Shell 2013, Byeon 2010]; cAMP (dependent) [Komalavilas 2008, De Rasmo 2008, de Pina 2008, Grueb 2008]
Metals and ions in Bos taurus: Mg2+ [Vigil 2004, Viste 2005, Horner 2005, Tian 2004, Vigil 2006]; Mg2+ (required) [Shell 2012, Byeon 2010]; Ca2+ activates calpain which activates the cAMP-dependent protein kinase [Shell 2013]
Activators (+) in Bos taurus: cAMP (dependent on) [Bain 2003, Horner 2005, Tian 2004]; cAMP (dependent on, activates the enzyme by partly dissociating the regulatory and the catalytic subunits, determination and analysis of the mechanism, the substrate plays a differential role in activation of type I versus type II holoenzyme) [Vigil 2004]; cAMP (dependent on, binding site) [Wu 2004]; cAMP (dependent on, competitive to regulatory subunit RIalpha, at low concentration the activation of PKA type I, but not of PKA type II, by cAMP is accelerated by the peptide or protein substrate by increased dissociation of subunits Calpha and RIalpha, cAMP has low effect on RII/PKA type II, overview) [Viste 2005]; dibutyryl-cAMP (activates in vitro) [Horner 2005]; cAMP (dynamics of the binding domain structure, molecular binding mechanism, overview) [Vigil 2006]; cAMP [Abu-Abed 2007]; forskolin (activation at 0.01 mM) [Komalavilas 2008]; isoproterenol (activation at 0.001 mM) [Komalavilas 2008]; 8-bromo-cAMP (0.1 mM) [De Rasmo 2008]; dibutyryl-cAMP [de Pina 2008]; beta-adrenergic stimulation with isoprenaline leads to activation of PKA via stimulation of adenylyl cyclase [Grueb 2008]; calpain (activates the PKA holoenzyme in a cAMP-independent fashion. A variety of agents, including inhibitors of the electron transport chain, activate calpain in a Ca2+-dependent manner, which, in turn, catalyzes the proteolysis of the R subunit, thereby releasing the C subunit in its active form, overview) [Shell 2012]; cAMP (exposure of mitochondria to cAMP results in enhanced catalytic subunit catalytic activity. Upon binding of cAMP to the regulatory subunits, the catalytic subunits are released and are thus free to catalyze the phosphorylation of an array of proteins, But cAMP fails to promote R subunit degradation by beta-catenin) [Shell 2012]; treatment of mitochondria with electron transport chain inhibitors rotenone, antimycin A, sodium azide, and oligomycin, as well as an uncoupler of oxidative phosphorylation, elicits enhanced C subunit activity. The catalytic subunit can exist in an inactive state via association with IkappaB in an NF-kappaB-IkappaB-(C subunit) complex. Stimulation of cells with lipopolysaccharide, endotheln-1, or angiotensin II induces IkappaB degradation, resulting in the ensuing C subunit-catalyzed phosphorylation of NF-kappaB p65 [Shell 2012]; oligomycin, antimycin A, rotenone, CCCP, sodium azide, or Ca2+ activate calpain which activates the cAMP-dependent protein kinase [Shell 2013]
Activators (+) in Bos taurus: cAMP (activation of protein kinase A involves the synergistic binding of cAMP to two cAMP binding sites on the inhibitory R subunit, causing release of the C subunit, which subsequently can carry out catalysis) [Byeon 2010]
Inhibitors (-) in Bos taurus: modification and concomitant inactivation of the catalytic subunit of bovine heart cAMP-dependent protein kinase with affinity analogs of peptide substrates potentially capable of undergoing disulfide interchange with enzyme-bound sulfhydryl groups [Bramson 1982]; staurosporine [Prade 1997]; alsterpaullone (21% inhibition of CDK2 at 0.01 mM) [Bain 2003]; indirubin-3'-monoxime (20% inhibition of CDK2 at 0.01 mM) [Bain 2003]; no inhibition of CDK2 by kenpaullone [Bain 2003]; purvalanol (18% inhibition of CDK2 at 0.01 mM) [Bain 2003]; roscovitine (7% inhibition of CDK2 at 0.01 mM) [Bain 2003]; (Rp)-adenosine 3',5'-cyclic monophosphothioate (i.e. (Rp)-cAMPS, analogue of cAMP, competitive inhibition of PKA activation by cAMP, binding site structure) [Wu 2004]; (Sp)-adenosine 3',5'-cyclic monophosphothioate (i.e. (Sp)-cAMPS, analogue of cAMP, competitive inhibition of PKA activation by cAMP, binding site structure) [Wu 2004]; the regulatory subunits competitively inhibit the PKA kinase activity [Viste 2005]; Acetylsalicylic acid (a non-steroidal anti-inflammatory drug, decreases adrenaline- or dibutyryl cAMP-stimulated glycerol release in isolated adipocytes) [Zentella de Pina 2007]; cyclo-oxygenase-independent inhibitory effect of non-steroidal anti-inflammatory drugs, mechanism, overview [Zentella de Pina 2007]; naproxen (a non-steroidal anti-inflammatory drug, decreases adrenaline- or dibutyryl cAMP-stimulated glycerol release in isolated adipocytes) [Zentella de Pina 2007]; nimesulide (a non-steroidal anti-inflammatory drug, decreases adrenaline- or dibutyryl cAMP-stimulated glycerol release in isolated adipocytes) [Zentella de Pina 2007]; piroxicam (a non-steroidal anti-inflammatory drug, decreases adrenaline- or dibutyryl cAMP-stimulated glycerol release in isolated adipocytes) [Zentella de Pina 2007]; PKI [Komalavilas 2008]; H-89 (permeant inhibitor of PKA) [De Rasmo 2008]; H-89 [de Pina 2008]; H2O2 (H2O2 inhibits activation of PKA, but inhibition can be reverted with dithiothreitol or with thioredoxin reductase plus thioredoxin, H2O2 is ineffective if the PKA holoenzyme is preincubated with cAMP, if added to the catalytic alpha-subunit, which is active independently of cAMP activation, or if the catalytic alpha-subunit is substituted by ist C199A mutant in the reconstituted holoenzyme) [de Pina 2008]; alpha2A-adrenoceptor stimulation with brimonidine inhibits PKA activity via inhibition of adenylyl cyclase [Grueb 2008]; the C subunit is inactivated by Zn2+-metalloprotease-mediated proteolysis [Shell 2012]
KM in Bos taurus: 0.0019 mM for N-(8-([4-[3-(ethoxycarbonyl)-6,8,8-trimethyl-2-oxo-7,8-dihydro-2H-pyrano[3,2-g]quinolin-9(6H)-yl]butanoyl]amino)octanoyl)-GRTGRRFSYP-amide (pH and temperature not specified in the publication) [Shell 2013]; 0.0022 mM for N-(8-([[7-(diethylamino)-2-oxo-2H-chromen-3-yl]carbonyl]amino)octanoyl)-GRTGRRFSYP-amide (pH and temperature not specified in the publication) [Shell 2013]; 0.0062 mM for N-(8-[[(11-oxo-2,3,6,7-tetrahydro-1H,5H,11H-pyrano[2,3-f]pyrido[3,2,1-ij]quinolin-10-yl)carbonyl]amino]octanoyl)-GRTGRRFSYP-amide (pH and temperature not specified in the publication) [Shell 2013]
Function in Bos taurus: mitochondrial cAMP-dependent protein kinase is activatable in a cAMP-independent fashion. Signals, originating from cAMP-independent sources, elicit enhanced mitochondrial PKA activity, overview [Shell 2012]; physiological function (PKA activity at the mitochondria is associated with the regulation of apoptosis, mitochondrial respiration, and ATP synthesis. Mitochondrial cAMP-dependent protein kinase is regulted by the protease calpain. Upon exposure of bovine heart mitochondria to digitonin, Ca2+, and a variety of electron transport chain inhibitors, the regulatory subunits of the PKA holoenzyme are digested by calpain, releasing active catalytic subunits. The proteolysis can be attenuated by calpain inhibitor I) [Shell 2013]; several conformationally disordered regions in free RIalpha become structured upon cAMP binding, including the interdomain alphaC:A and alphaC':A helices that connect cyclic nucleotide binding domains A and B and are primary recognition sites for the C subunit, unidirectional allosteric communication between the sites, Trp262, which lines the cyclic nucleotide binding A site but resides in the sequence of domain B, is an important structural determinant for intersite communication, overview [Byeon 2010]
Localisation in Bos taurus: cytoplasm [Abu-Abed 2007]; mitochondrion [Shell 2012]; mitochondrion (associated with the inner membrane/matrix) [Shell 2013]; the enzyme is anchored to a variety of intracellular locations via interaction with A-kinase anchoring proteins [Shell 2013]
Source tissue in Bos taurus: heart [Bramson 1982, Viste 2005, Zentella de Pina 2007, de Pina 2008, Shell 2012, Shell 2013]; cardiac muscle [Shoji 1981]; retina [Horner 2005]; retinal rod [Horner 2005]; commercial preparation (purified bovine PKA catalytic subunit C) [Tian 2004]; commercial preparation (heart enzyme) [Zentella de Pina 2007]; airway smooth muscle [Komalavilas 2008]; airway smooth muscle cell [Komalavilas 2008]; corneal epithelium [Grueb 2008]; endothelium [Grueb 2008]

References:
[Bramson 1982] Bramson, H.N.; Thomas, N.; Matsueda, R.; Nelson, N.C.; Taylor, S.S.; Kaiser, E.T. Modification of the catalytic subunit of bovine heart cAMP-dependent protein kinase with affinity labels related to peptide substrates (1982), J. Biol. Chem., 257, 10575-10581.
[Engh 1996] Engh, R.A.; Girod, A.; Kinzel, V.; Huber, R.; Bossemeyer, D. Crystal structures of catalytic subunit of cAMP-dependent protein kinase in complex with isoquinolinesulfonyl protein kinase inhibitors H7, H8, and H89. Structural implications for selectivity (1996), J. Biol. Chem., 271, 26157-26164.
[Prade 1997] Prade, L.; Engh, R.A.; Girod, A.; Kinzel, V.; Huber, R.; Bossemeyer, D. Staurosporine-induced conformational changes of cAMP-dependent protein kinase catalytic subunit explain inhibitory potential (1997), Structure, 5, 1627-1637.
[Shoji 1983] Shoji, S.; Ericsson, L.H.; Walsh, K.A.; Fischer, E.H.; Titani, K. Amino acid sequence of the catalytic subunit of bovine type II adenosine cyclic 3',5'-phosphate dependent protein kinase (1983), Biochemistry, 22, 3702-3709.
[Shoji 1981] Shoji, S.; Parmelee, D.C.; Wade, R.D.; Kumar, S.; Ericsson, L.H.; Walsh, K.A.; Neurath, H.; Long, G.L.; Demaille, J.G.; Fischer, E.H.; Titani, K. Complete amino acid sequence of the catalytic subunit of bovine cardiac muscle cyclic AMP-dependent protein kinase (1981), Proc. Natl. Acad. Sci. USA, 78, 848-851.
[Wiemann 1992] Wiemann, S.; Kinzel, V.; Pyerin, W. Cloning of the C alpha catalytic subunit of the bovine cAMP-dependent protein kinase (1992), Biochim. Biophys. Acta, 1171, 93-96.
[Showers 1986] Showers, M.O.; Maurer, R.A. A cloned bovine cDNA encodes an alternate form of the catalytic subunit of cAMP-dependent protein kinase (1986), J. Biol. Chem., 261, 16288-16291.
[Wiemann 1991] Wiemann, S.; Voss, H.; Kinzel, V.; Pyerin, W. Rat C alpha catalytic subunit of the cAMP-dependent protein kinase: cDNA sequence and evidence that it is the only isoform expressed in myoblasts (1991), Biochim. Biophys. Acta, 1089, 254-256.
[Barman 2003] Barman, S.A.; Zhu, S.; Han, G.; White, R.E. cAMP activates BKCa channels in pulmonary arterial smooth muscle via cGMP-dependent protein kinase (2003), Am. J. Physiol., 284, L1004-1011.
[Bain 2003] Bain, J.; McLauchlan, H.; Elliott, M.; Cohen, P. The specificities of protein kinase inhibitors: an update (2003), Biochem. J., 371, 199-204.
[Hollinger 2003] Hollinger, S.; Ramineni, S.; Hepler, J.R. Phosphorylation of RGS14 by protein kinase A potentiates its activity toward Galphai (2003), Biochemistry, 42, 811-819.
[Vigil 2004] Vigil, D.; Blumenthal, D.K.; Brown, S.; Taylor, S.S.; Trewhella, J. Differential effects of substrate on type I and type II PKA holoenzyme dissociation (2004), Biochemistry, 43, 5629-5636.
[Wu 2004] Wu, J.; Jones, J.M.; Nguyen-Huu, X.; Ten Eyck, L.F.; Taylor, S.S. Crystal structures of RIalpha subunit of cyclic adenosine 5'-monophosphate (cAMP)-dependent protein kinase complexed with (Rp)-adenosine 3',5'-cyclic monophosphothioate and (Sp)-adenosine 3',5'-cyclic monophosphothioate, the phosphothioate analogues of cAMP (2004), Biochemistry, 43, 6620-6629.
[Langer 2004] Langer, T.; Vogtherr, M.; Elshorst, B.; Betz, M.; Schieborr, U.; Saxena, K.; Schwalbe, H. NMR backbone assignment of a protein kinase catalytic domain by a combination of several approaches: application to the catalytic subunit of cAMP-dependent protein kinase (2004), ChemBioChem, 5, 1508-1516.
[Liu 2004] Liu, S.J.; Zhang, J.Y.; Li, H.L.; Fang, Z.Y.; Wang, Q.; Deng, H.M.; Gong, C.X.; Grundke-Iqbal, I.; Iqbal, K.; Wang, J.Z. Tau becomes a more favorable substrate for GSK-3 when it is prephosphorylated by PKA in rat brain (2004), J. Biol. Chem., 279, 50078-50088.
[Zawadzki 2004] Zawadzki, K.M.; Taylor, S.S. cAMP-dependent protein kinase regulatory subunit type IIbeta: active site mutations define an isoform-specific network for allosteric signaling by cAMP (2004), J. Biol. Chem., 279, 7029-7036.
[Viste 2005] Viste, K.; Kopperud, R.K.; Christensen, A.E.; Doskeland, S.O. Substrate enhances the sensitivity of type I protein kinase a to cAMP (2005), J. Biol. Chem., 280, 13279-13284.
[Jungmann 2005] Jungmann, R.A.; Kiryukhina, O. Cyclic AMP and AKAP-mediated targeting of protein kinase A regulates lactate dehydrogenase subunit A mRNA stability (2005), J. Biol. Chem., 280, 25170-25177.
[Horner 2005] Horner, T.J.; Osawa, S.; Schaller, M.D.; Weiss, E.R. Phosphorylation of GRK1 and GRK7 by cAMP-dependent protein kinase attenuates their enzymatic activities (2005), J. Biol. Chem., 280, 28241-28250.
[West 2003] West, G.A.; Meno, J.R.; Nguyen, T.S.; Ngai, A.C.; Simard, J.M.; Winn, H.R. cGMP-dependent and not cAMP-dependent kinase is required for adenosine-induced dilation of intracerebral arterioles (2003), J. Cardiovasc. Pharmacol., 41, 444-451.
[Sura 2004] Sura, G.R.; Daubner, S.C.; Fitzpatrick, P.F. Effects of phosphorylation by protein kinase A on binding of catecholamines to the human tyrosine hydroxylase isoforms (2004), J. Neurochem., 90, 970-978.
[Lecureuil 2005] Lecureuil, C.; Tesseraud, S.; Kara, E.; Martinat, N.; Sow, A.; Fontaine, I.; Gauthier, C.; Reiter, E.; Guillou, F.; Crepieux, P. Follicle-stimulating hormone activates p70 ribosomal protein S6 kinase by protein kinase A-mediated dephosphorylation of Thr 421/Ser 424 in primary Sertoli cells (2005), Mol. Endocrinol., 19, 1812-1820.
[Tian 2004] Tian, L.; Coghill, L.S.; McClafferty, H.; MacDonald, S.H.; Antoni, F.A.; Ruth, P.; Knaus, H.G.; Shipston, M.J. Distinct stoichiometry of BKCa channel tetramer phosphorylation specifies channel activation and inhibition by cAMP-dependent protein kinase (2004), Proc. Natl. Acad. Sci. USA, 101, 11897-11902.
[Howe 2005] Howe, A.K.; Baldor, L.C.; Hogan, B.P. Spatial regulation of the cAMP-dependent protein kinase during chemotactic cell migration (2005), Proc. Natl. Acad. Sci. USA, 102, 14320-14325.
[Vigil 2006] Vigil, D.; Lin, J.H.; Sotriffer, C.A.; Pennypacker, J.K.; McCammon, J.A.; Taylor, S.S. A simple electrostatic switch important in the activation of type I protein kinase A by cyclic AMP (2006), Protein Sci., 15, 113-121.
[Zentella de Pina 2007] Zentella de Pina, M.; Vazquez-Meza, H.; Agundis, C.; Pereyra, M.A.; Pardo, J.P.; Villalobos-Molina, R.; Pina, E. Inhibition of cAMP-dependent protein kinase A: a novel cyclo-oxygenase-independent effect of non-steroidal anti-inflammatory drugs in adipocytes (2007), Auton. Autacoid. Pharmacol., 27, 85-92.
[Hall 2007] Hall, D.D.; Davare, M.A.; Shi, M.; Allen, M.L.; Weisenhaus, M.; McKnight, G.S.; Hell, J.W. Critical role of cAMP-dependent protein kinase anchoring to the L-type calcium channel Cav1.2 via A-kinase anchor protein 150 in neurons (2007), Biochemistry, 46, 1635-1646.
[Sardanelli 2006] Sardanelli, A.M.; Signorile, A.; Nuzzi, R.; Rasmo, D.D.; Technikova-Dobrova, Z.; Drahota, Z.; Occhiello, A.; Pica, A.; Papa, S. Occurrence of A-kinase anchor protein and associated cAMP-dependent protein kinase in the inner compartment of mammalian mitochondria (2006), FEBS Lett., 580, 5690-5696.
[Regimbald-Dumas 2007] Regimbald-Dumas, Y.; Arguin, G.; Fregeau, M.O.; Guillemette, G. cAMP-dependent protein kinase enhances inositol 1,4,5-trisphosphate-induced Ca2+ release in AR4-2J cells (2007), J. Cell. Biochem., 101, 609-618.
[Abu-Abed 2007] Abu-Abed, M.; Das, R.; Wang, L.; Melacini, G. Definition of an electrostatic relay switch critical for the cAMP-dependent activation of protein kinase A as revealed by the D170A mutant of RIalpha (2007), Proteins, 69, 112-124.
[Pastor-Soler 2008] Pastor-Soler, N.M.; Hallows, K.R.; Smolak, C.; Gong, F.; Brown, D.; Breton, S. Alkaline pH- and cAMP-induced V-ATPase membrane accumulation is mediated by protein kinase A in epididymal clear cells (2008), Am. J. Physiol. Cell Physiol., 294, C488-C494.
[Komalavilas 2008] Komalavilas, P.; Penn, R.B.; Flynn, C.R.; Thresher, J.; Lopes, L.B.; Furnish, E.J.; Guo, M.; Pallero, M.A.; Murphy-Ullrich, J.E.; Brophy, C.M. The small heat shock-related protein, HSP20, is a cAMP-dependent protein kinase substrate that is involved in airway smooth muscle relaxation (2008), Am. J. Physiol. Lung Cell Mol. Physiol., 294, L69-L78.
[Wojtal 2008] Wojtal, K.A.; Hoekstra, D.; van Ijzendoorn, S.C. cAMP-dependent protein kinase A and the dynamics of epithelial cell surface domains: moving membranes to keep in shape (2008), Bioessays, 30, 146-155.
[De Rasmo 2008] De Rasmo, D.; Panelli, D.; Sardanelli, A.M.; Papa, S. cAMP-dependent protein kinase regulates the mitochondrial import of the nuclear encoded NDUFS4 subunit of complex I (2008), Cell. Signal., 20, 989-997.
[Crawford 2008] Crawford, A.T.; Desai, D.; Gokina, P.; Basak, S.; Kim, H.A. E-cadherin expression in postnatal Schwann cells is regulated by the cAMP-dependent protein kinase A pathway (2008), Glia, 56, 1637-1647.
[de Pina 2008] de Pina, M.Z.; Vazquez-Meza, H.; Pardo, J.P.; Rendon, J.L.; Villalobos-Molina, R.; Riveros-Rosas, H.; Pina, E. Signaling the signal, cyclic AMP-dependent protein kinase inhibition by insulin-formed H2O2 and reactivation by thioredoxin (2008), J. Biol. Chem., 283, 12373-12386.
[Manni 2008] Manni, S.; Mauban, J.H.; Ward, C.W.; Bond, M. Phosphorylation of the cAMP-dependent protein kinase (PKA) regulatory subunit modulates PKA-AKAP interaction, substrate phosphorylation, and calcium signaling in cardiac cells (2008), J. Biol. Chem., 283, 24145-24154.
[Hochbaum 2008] Hochbaum, D.; Hong, K.; Barila, G.; Ribeiro-Neto, F.; Altschuler, D.L. Epac, in synergy with cAMP-dependent protein kinase (PKA), is required for cAMP-mediated mitogenesis (2008), J. Biol. Chem., 283, 4464-4468.
[Mustafa 2008] Mustafa, S.B.; Castro, R.; Falck, A.J.; Petershack, J.A.; Henson, B.M.; Mendoza, Y.M.; Choudary, A.; Seidner, S.R. Protein kinase A and mitogen-activated protein kinase pathways mediate cAMP induction of alpha-epithelial Na+ channels (alpha-ENaC) (2008), J. Cell. Physiol., 215, 101-110.
[Tomimatsu 2008] Tomimatsu, N.; Arakawa, Y. Survival-promoting activity of pituitary adenylate cyclase-activating polypeptide in the presence of phosphodiesterase inhibitors on rat motoneurons in culture: cAMP-protein kinase A-mediated survival (2008), J. Neurochem., 107, 628-635.
[Aglah 2008] Aglah, C.; Gordon, T.; Posse de Chaves, E.I. cAMP promotes neurite outgrowth and extension through protein kinase A but independently of Erk activation in cultured rat motoneurons (2008), Neuropharmacology, 55, 8-17.
[Dai 2008] Dai, R.; Ali, M.K.; Lezcano, N.; Bergson, C. A crucial role for cAMP and protein kinase A in D1 dopamine receptor regulated intracellular calcium transients (2008), Neurosignals, 16, 112-123.
[Grueb 2008] Grueb, M.; Bartz-Schmidt, K.U.; Rohrbach, J.M. Adrenergic regulation of cAMP/protein kinase A pathway in corneal epithelium and endothelium (2008), Ophthalmic Res., 40, 322-328.
[Paine 2009] Paine, T.A.; Neve, R.L.; Carlezon, W.A. Attention deficits and hyperactivity following inhibition of cAMP-dependent protein kinase (PKA) within the medial prefrontal cortex of rats (2009), Neuropsychopharmacology, 34, 2143-2155.
[Itoh 2010] Itoh, T.; Abe, K.; Hong, J.; Inoue, O.; Pike, V.W.; Innis, R.B.; Fujita, M. Effects of cAMP-dependent protein kinase activator and inhibitor on in vivo rolipram binding to phosphodiesterase 4 in conscious rats (2010), Synapse, 64, 172-176.
[Cognard 2013] Cognard, E.; Dargaville, C.G.; Hay, D.L.; Shepherd, P.R. Identification of a pathway by which glucose regulates beta-catenin signalling via the cAMP/protein kinase A pathway in beta-cell models (2013), Biochem. J., 449, 803-811.
[Shell 2012] Shell, J.R.; Lawrence, D.S. Proteolytic regulation of the mitochondrial cAMP-dependent protein kinase (2012), Biochemistry, 51, 2258-2264.
[Papa 2010] Papa, S.; Scacco, S.; De Rasmo, D.; Signorile, A.; Papa, F.; Panelli, D.; Nicastro, A.; Scaringi, R.; Santeramo, A.; Roca, E.; Trentadue, R.; Larizza, M. cAMP-dependent protein kinase regulates post-translational processing and expression of complex I subunits in mammalian cells (2010), Biochim. Biophys. Acta, 1797, 649-658.
[Shell 2013] Shell, J.R.; Lawrence, D.S. Probes of the mitochondrial cAMP-dependent protein kinase (2013), Biochim. Biophys. Acta, 1834, 1359-1363.
[Byeon 2010] Byeon, I.J.; Dao, K.K.; Jung, J.; Keen, J.; Leiros, I.; Doskeland, S.O.; Martinez, A.; Gronenborn, A.M. Allosteric communication between cAMP binding sites in the RI subunit of protein kinase A revealed by NMR (2010), J. Biol. Chem., 285, 14062-14070.
[Tu 2012] Tu, J.; Lu, L.; Cai, W.; Ballard, H.J. cAMP/protein kinase A activates cystic fibrosis transmembrane conductance regulator for ATP release from rat skeletal muscle during low pH or contractions (2012), PLoS ONE, 7, e50157.
[Yip 2014] Yip, Y.Y.; Yeap, Y.Y.; Bogoyevitch, M.A.; Ng, D.C. cAMP-dependent protein kinase and c-Jun N-terminal kinase mediate Stathmin phosphorylation for the maintenance of interphase microtubules during osmotic stress (2014), J. Biol. Chem., 289, 2157-2169.
[Diering 2020] Diering, S.; Stathopoulou, K.; Goetz, M.; Rathjens, L.; Harder, S.; Piasecki, A.; Raabe, J.; Schulz, S.; Brandt, M.; Pflaumenbaum, J.; Fuchs, U.; Donzelli, S.; Sadayappan, S.; Nikolaev, V.O.; Flenner, F.; Ehler, E.; Cuello, F. Receptor-independent modulation of cAMP-dependent protein kinase and protein phosphatase signaling in cardiac myocytes by oxidizing agents (2020), J. Biol. Chem., 295, 15342-15365 .
[Nakamura 2016] Nakamura, T.; Kamishikiryo, J.; Morita, T. Prazosin-stimulated release of hepatic triacylglyceride lipase from primary cultured rat hepatocytes is involved in the regulation of cAMP-dependent protein kinase through activation of the Ca(2+)/calmodulin-dependent protein kinase-II (2016), Pharmacol. Rep., 68, 649-653 .